SLURP1
Organism: Homo sapiens
Protein name: Secreted Ly-6/uPAR-related protein 1

Receptors in cell-cell communication lists:
1. CHRNA7 (Neuronal acetylcholine receptor subunit alpha-7): listed by CellChatDB (via LIANA), CellChatDB v2, CellPhoneDB (via LIANA), CellTalkDB, Cellinker (via LIANA), ConnectomeDB2025, LIANA consensus, NicheNet v2, connectomeDB2020; SLURP signalling; secreted signaling; KEGG: hsa04080; secreted ligand; PMID 29545933
2. CHRNA10 (Neuronal acetylcholine receptor subunit alpha-10): listed by CellChatDB (via LIANA), CellChatDB v2, Cellinker (via LIANA), LIANA consensus, NicheNet v2, OmniPath ligrecextra; SLURP signalling; secreted signaling; KEGG: hsa04080; PMID 29192197
3. CHRNA3 (Neuronal acetylcholine receptor subunit alpha-3): listed by CellChatDB (via LIANA), CellChatDB v2, Cellinker (via LIANA), LIANA consensus, NicheNet v2, OmniPath ligrecextra; SLURP signalling; secreted signaling; KEGG: hsa04080; PMID 29192197
4. CHRNA4 (Neuronal acetylcholine receptor subunit alpha-4): listed by CellChatDB (via LIANA), CellChatDB v2, Cellinker (via LIANA), LIANA consensus, NicheNet v2, OmniPath ligrecextra; SLURP signalling; secreted signaling; KEGG: hsa04080; PMID 29192197
5. CHRNA9 (Neuronal acetylcholine receptor subunit alpha-9): listed by CellChatDB (via LIANA), CellChatDB v2, Cellinker (via LIANA), LIANA consensus, NicheNet v2, OmniPath ligrecextra; SLURP signalling; secreted signaling; KEGG: hsa04080; PMID 29192197
6. CHRNB2 (Neuronal acetylcholine receptor subunit beta-2): listed by CellChatDB (via LIANA), CellChatDB v2, Cellinker (via LIANA), LIANA consensus, NicheNet v2, OmniPath ligrecextra; SLURP signalling; secreted signaling; KEGG: hsa04080; PMID 29192197
7. CHRNB4 (Neuronal acetylcholine receptor subunit beta-4): listed by CellChatDB (via LIANA), CellChatDB v2, Cellinker (via LIANA), LIANA consensus, NicheNet v2, OmniPath ligrecextra; SLURP signalling; secreted signaling; KEGG: hsa04080; PMID 29192197
8. CHRNA1 (Acetylcholine receptor subunit alpha): listed by CellChatDB (via LIANA), CellChatDB v2, OmniPath ligrecextra; SLURP signalling; secreted signaling; KEGG: hsa04080
9. CHRNA2 (Neuronal acetylcholine receptor subunit alpha-2): listed by CellChatDB (via LIANA), CellChatDB v2, OmniPath ligrecextra; SLURP signalling; secreted signaling; KEGG: hsa04080
10. CHRNA5 (Neuronal acetylcholine receptor subunit alpha-5): listed by CellChatDB (via LIANA), CellChatDB v2, OmniPath ligrecextra; SLURP signalling; secreted signaling; KEGG: hsa04080
11. CHRNA6 (Neuronal acetylcholine receptor subunit alpha-6): listed by CellChatDB (via LIANA), CellChatDB v2, OmniPath ligrecextra; SLURP signalling; secreted signaling; KEGG: hsa04080
12. CHRNB1 (Acetylcholine receptor subunit beta): listed by CellChatDB (via LIANA), CellChatDB v2, OmniPath ligrecextra; SLURP signalling; secreted signaling; KEGG: hsa04080
13. CHRNB3 (Neuronal acetylcholine receptor subunit beta-3): listed by CellChatDB (via LIANA), CellChatDB v2, OmniPath ligrecextra; SLURP signalling; secreted signaling; KEGG: hsa04080
14. CHRND (Acetylcholine receptor subunit delta): listed by CellChatDB (via LIANA), CellChatDB v2, OmniPath ligrecextra; SLURP signalling; secreted signaling; KEGG: hsa04080
15. CHRNE (Acetylcholine receptor subunit epsilon): listed by CellChatDB (via LIANA), CellChatDB v2, OmniPath ligrecextra; SLURP signalling; secreted signaling; KEGG: hsa04080
16. CHRNG (Acetylcholine receptor subunit gamma): listed by CellChatDB (via LIANA), CellChatDB v2, OmniPath ligrecextra; SLURP signalling; secreted signaling; KEGG: hsa04080